A human gene variant entry

## Variations
* mutations; OmimVar: 602123

## Networks
* Calcium signaling (nt06528)

## Diseases
* Autosomal dominant intellectual developmental disorder (H00773)

This variant is CAMK2G mutation.
KEGG variant 818v1, Homo sapiens
Type: Gain of function
Gene: CAMK2G  calcium/calmodulin-dependent protein kinase type II subunit gamma isoform 7

## References
* Proietti Onori M et al. The intellectual disability-associated CAMK2G p.Arg292Pro mutation acts as a pathogenic gain-of-function. Hum Mutat 39:2008-2024 (2018) doi:10.1002/humu.23647
